Cell type: Trichome, tissue not stated
Species: Oryza sativa
Database: GreenCells
Tissue: tissue not stated

Published markers (1):
- LOC_Os01g55549: GL2; https://doi.org/10.1016/j.jgg.2021.06.026
